RCY1 (SGD:S000003740)
Organism: Saccharomyces cerevisiae S288C
Type: Gene Ontology causal activity model

Annotated activities:
- RCY1 has SNARE binding [mutant phenotype: PMID 11287615]
- RCY1 acts in early endosome to Golgi transport [mutant phenotype: PMID 15537705]
- RCY1 acts in endocytic recycling [mutant phenotype: PMID 24272750]
- RCY1 acts in endocytosis [mutant phenotype: PMID 11378903]
Other statements:
- RCY1 (located in Golgi apparatus) [direct assay: PMID 15537705]
- RCY1 (located in cellular bud) [high throughput direct assay: PMID 26928762]
- RCY1 (located in endosome) [direct assay: PMID 15537705]
- RCY1 (located in site of polarized growth) [direct assay: PMID 11287615]